Reaction: H2O + trans-2-Methylstyrene 7,8-oxide <-> (1,2-Dihydroxypropyl) benzene (SABIO-RK)

Homo sapiens: soluble epoxide hydrolase (EC 3.3.2.10). Source: Human liver cytosolic epoxide hydrolases (PMID 3169021).
  - trans-2-Methylstyrene 7,8-oxide + H2O => (1,2-Dihydroxypropyl) benzene; tissue liver